Text mining of the figure suggests these Homo sapiens genes: EGFR, SMAD2, SMAD4, RHO, SMAD3, PPM1A
Text mining of the figure suggests these Mus musculus genes: Egfr, Smad2, Smad4, Rho, Smad3, Ppm1a

Caption: Model for TGF-β1-induced PAI-1 expression. TGF-β1 activates two distinct signaling pathways to initiate PAI-1 transcription. Rho/ROCK are required to maintain SMAD phosphorylation and ERK activation (through to be defined mechanisms) while the pp60c-src-activated EGFR (at the Y845 site) signals to MEK-ERK initiating ERK/USF interactions resulting in USF phosphorylation and a subtype (USF-1 → USF-2) switch (e.g., []) at the PAI-1 PE1/PE2 E box sites. Collectively, these promoter-level events stimulate high level PAI-1 expression in response to TGF-βR occupancy. The actual mechanism underlying EGFR activation in response to TGF-β1 may involve direct recruitment of src kinases to the EGFR or the processing/release of a membrane-anchored EGFR ligand (e.g., HB-EGF). Events associated with TGF-β1 stimulation of the RhoA/ROCK pathway are similarly unclear. Rho/ROCK may regulate the activity and/or function of the SMAD phosphatase PPM1A impacting, thereby, the duration of SMAD-dependent transcription of target genes such as PAI-1. (modified from []).
Paper: TGF-β1-Induced Expression of the Poor Prognosis SERPINE1/PAI-1 Gene Requires EGFR Signaling: A New Target for Anti-EGFR Therapy. Rohan Samarakoon, et al. J Oncol. 2009;2009:342391. PMC2667932, F1
Pathway figure: Model for TGFB1-induced PAI-1 expression
